Taz1p (UniProt N1NWI7) (part 16 of 35)

Organism: Saccharomyces cerevisiae S288C

Reactions:
2-MLCL(16:0/16:0/16:0/0:0) => CL(14:1(9Z)/14:1(11Z)/15:1(9Z)/25:0)
2-MLCL(16:0/16:0/16:0/0:0) => CL(14:1(9Z)/14:1(11Z)/15:1(9Z)/25:1(11Z))
2-MLCL(16:0/16:0/16:0/0:0) => CL(14:1(9Z)/14:1(11Z)/15:1(9Z)/25:1(9Z))
2-MLCL(16:0/16:0/16:0/0:0) => CL(14:1(9Z)/14:1(11Z)/15:1(9Z)/27:0)
2-MLCL(16:0/16:0/16:0/0:0) => CL(14:1(9Z)/14:1(11Z)/15:1(9Z)/27:1(11Z))
2-MLCL(16:0/16:0/16:0/0:0) => CL(14:1(9Z)/14:1(11Z)/15:1(9Z)/27:1(9Z))
2-MLCL(16:0/16:0/16:0/0:0) => CL(14:1(9Z)/14:1(11Z)/15:1(9Z)/29:0)
2-MLCL(16:0/16:0/16:0/0:0) => CL(14:1(9Z)/14:1(11Z)/16:0/16:1(11Z))
2-MLCL(16:0/16:0/16:0/0:0) => CL(14:1(9Z)/14:1(11Z)/16:0/16:1(9Z))
2-MLCL(16:0/16:0/16:0/0:0) => CL(14:1(9Z)/14:1(11Z)/16:0/18:0)
2-MLCL(16:0/16:0/16:0/0:0) => CL(14:1(9Z)/14:1(11Z)/16:0/18:1(11Z))
2-MLCL(16:0/16:0/16:0/0:0) => CL(14:1(9Z)/14:1(11Z)/16:0/18:1(9Z))
2-MLCL(16:0/16:0/16:0/0:0) => CL(14:1(9Z)/14:1(11Z)/16:0/20:0)
2-MLCL(16:0/16:0/16:0/0:0) => CL(14:1(9Z)/14:1(11Z)/16:0/20:1(11Z))
2-MLCL(16:0/16:0/16:0/0:0) => CL(14:1(9Z)/14:1(11Z)/16:0/20:1(13Z))
2-MLCL(16:0/16:0/16:0/0:0) => CL(14:1(9Z)/14:1(11Z)/16:0/22:0)
2-MLCL(16:0/16:0/16:0/0:0) => CL(14:1(9Z)/14:1(11Z)/16:0/22:1(11Z))
2-MLCL(16:0/16:0/16:0/0:0) => CL(14:1(9Z)/14:1(11Z)/16:0/22:1(9Z))
2-MLCL(16:0/16:0/16:0/0:0) => CL(14:1(9Z)/14:1(11Z)/16:0/24:0)
2-MLCL(16:0/16:0/16:0/0:0) => CL(14:1(9Z)/14:1(11Z)/16:0/24:1(11Z))
2-MLCL(16:0/16:0/16:0/0:0) => CL(14:1(9Z)/14:1(11Z)/16:0/24:1(9Z))
2-MLCL(16:0/16:0/16:0/0:0) => CL(14:1(9Z)/14:1(11Z)/16:0/26:0)
2-MLCL(16:0/16:0/16:0/0:0) => CL(14:1(9Z)/14:1(11Z)/16:0/26:1(11Z))
2-MLCL(16:0/16:0/16:0/0:0) => CL(14:1(9Z)/14:1(11Z)/16:0/26:1(9Z))
2-MLCL(16:0/16:0/16:0/0:0) => CL(14:1(9Z)/14:1(11Z)/16:0/28:0)
2-MLCL(16:0/16:0/16:0/0:0) => CL(14:1(9Z)/14:1(11Z)/16:0/28:1(11Z))
2-MLCL(16:0/16:0/16:0/0:0) => CL(14:1(9Z)/14:1(11Z)/16:0/28:1(9Z))
2-MLCL(16:0/16:0/16:0/0:0) => CL(14:1(9Z)/14:1(11Z)/16:1(11Z)/18:0)
2-MLCL(16:0/16:0/16:0/0:0) => CL(14:1(9Z)/14:1(11Z)/16:1(11Z)/18:1(11Z))
2-MLCL(16:0/16:0/16:0/0:0) => CL(14:1(9Z)/14:1(11Z)/16:1(11Z)/18:1(9Z))
2-MLCL(16:0/16:0/16:0/0:0) => CL(14:1(9Z)/14:1(11Z)/16:1(11Z)/20:0)
2-MLCL(16:0/16:0/16:0/0:0) => CL(14:1(9Z)/14:1(11Z)/16:1(11Z)/20:1(11Z))
2-MLCL(16:0/16:0/16:0/0:0) => CL(14:1(9Z)/14:1(11Z)/16:1(11Z)/20:1(13Z))
2-MLCL(16:0/16:0/16:0/0:0) => CL(14:1(9Z)/14:1(11Z)/16:1(11Z)/22:0)
2-MLCL(16:0/16:0/16:0/0:0) => CL(14:1(9Z)/14:1(11Z)/16:1(11Z)/22:1(11Z))
2-MLCL(16:0/16:0/16:0/0:0) => CL(14:1(9Z)/14:1(11Z)/16:1(11Z)/22:1(9Z))
2-MLCL(16:0/16:0/16:0/0:0) => CL(14:1(9Z)/14:1(11Z)/16:1(11Z)/24:0)
2-MLCL(16:0/16:0/16:0/0:0) => CL(14:1(9Z)/14:1(11Z)/16:1(11Z)/24:1(11Z))
2-MLCL(16:0/16:0/16:0/0:0) => CL(14:1(9Z)/14:1(11Z)/16:1(11Z)/24:1(9Z))
2-MLCL(16:0/16:0/16:0/0:0) => CL(14:1(9Z)/14:1(11Z)/16:1(11Z)/26:0)
2-MLCL(16:0/16:0/16:0/0:0) => CL(14:1(9Z)/14:1(11Z)/16:1(11Z)/26:1(11Z))
2-MLCL(16:0/16:0/16:0/0:0) => CL(14:1(9Z)/14:1(11Z)/16:1(11Z)/26:1(9Z))
2-MLCL(16:0/16:0/16:0/0:0) => CL(14:1(9Z)/14:1(11Z)/16:1(11Z)/28:0)
2-MLCL(16:0/16:0/16:0/0:0) => CL(14:1(9Z)/14:1(11Z)/16:1(11Z)/28:1(11Z))
2-MLCL(16:0/16:0/16:0/0:0) => CL(14:1(9Z)/14:1(11Z)/16:1(11Z)/28:1(9Z))
2-MLCL(16:0/16:0/16:0/0:0) => CL(14:1(9Z)/14:1(11Z)/16:1(9Z)/18:0)
2-MLCL(16:0/16:0/16:0/0:0) => CL(14:1(9Z)/14:1(11Z)/16:1(9Z)/18:1(11Z))
2-MLCL(16:0/16:0/16:0/0:0) => CL(14:1(9Z)/14:1(11Z)/16:1(9Z)/18:1(9Z))
2-MLCL(16:0/16:0/16:0/0:0) => CL(14:1(9Z)/14:1(11Z)/16:1(9Z)/20:0)
2-MLCL(16:0/16:0/16:0/0:0) => CL(14:1(9Z)/14:1(11Z)/16:1(9Z)/20:1(11Z))
2-MLCL(16:0/16:0/16:0/0:0) => CL(14:1(9Z)/14:1(11Z)/16:1(9Z)/20:1(13Z))
2-MLCL(16:0/16:0/16:0/0:0) => CL(14:1(9Z)/14:1(11Z)/16:1(9Z)/22:0)
2-MLCL(16:0/16:0/16:0/0:0) => CL(14:1(9Z)/14:1(11Z)/16:1(9Z)/22:1(11Z))
2-MLCL(16:0/16:0/16:0/0:0) => CL(14:1(9Z)/14:1(11Z)/16:1(9Z)/22:1(9Z))
2-MLCL(16:0/16:0/16:0/0:0) => CL(14:1(9Z)/14:1(11Z)/16:1(9Z)/24:0)
2-MLCL(16:0/16:0/16:0/0:0) => CL(14:1(9Z)/14:1(11Z)/16:1(9Z)/24:1(11Z))
2-MLCL(16:0/16:0/16:0/0:0) => CL(14:1(9Z)/14:1(11Z)/16:1(9Z)/24:1(9Z))
2-MLCL(16:0/16:0/16:0/0:0) => CL(14:1(9Z)/14:1(11Z)/16:1(9Z)/26:0)
2-MLCL(16:0/16:0/16:0/0:0) => CL(14:1(9Z)/14:1(11Z)/16:1(9Z)/26:1(11Z))
2-MLCL(16:0/16:0/16:0/0:0) => CL(14:1(9Z)/14:1(11Z)/16:1(9Z)/26:1(9Z))
2-MLCL(16:0/16:0/16:0/0:0) => CL(14:1(9Z)/14:1(11Z)/16:1(9Z)/28:0)
2-MLCL(16:0/16:0/16:0/0:0) => CL(14:1(9Z)/14:1(11Z)/16:1(9Z)/28:1(11Z))
2-MLCL(16:0/16:0/16:0/0:0) => CL(14:1(9Z)/14:1(11Z)/16:1(9Z)/28:1(9Z))
2-MLCL(16:0/16:0/16:0/0:0) => CL(14:1(9Z)/14:1(11Z)/18:0/18:1(11Z))
2-MLCL(16:0/16:0/16:0/0:0) => CL(14:1(9Z)/14:1(11Z)/18:0/18:1(9Z))
2-MLCL(16:0/16:0/16:0/0:0) => CL(14:1(9Z)/14:1(11Z)/18:0/20:0)
2-MLCL(16:0/16:0/16:0/0:0) => CL(14:1(9Z)/14:1(11Z)/18:0/20:1(11Z))
2-MLCL(16:0/16:0/16:0/0:0) => CL(14:1(9Z)/14:1(11Z)/18:0/20:1(13Z))
2-MLCL(16:0/16:0/16:0/0:0) => CL(14:1(9Z)/14:1(11Z)/18:0/22:0)
2-MLCL(16:0/16:0/16:0/0:0) => CL(14:1(9Z)/14:1(11Z)/18:0/22:1(11Z))
2-MLCL(16:0/16:0/16:0/0:0) => CL(14:1(9Z)/14:1(11Z)/18:0/22:1(9Z))
2-MLCL(16:0/16:0/16:0/0:0) => CL(14:1(9Z)/14:1(11Z)/18:0/24:0)
2-MLCL(16:0/16:0/16:0/0:0) => CL(14:1(9Z)/14:1(11Z)/18:0/24:1(11Z))
2-MLCL(16:0/16:0/16:0/0:0) => CL(14:1(9Z)/14:1(11Z)/18:0/24:1(9Z))
2-MLCL(16:0/16:0/16:0/0:0) => CL(14:1(9Z)/14:1(11Z)/18:0/26:0)
2-MLCL(16:0/16:0/16:0/0:0) => CL(14:1(9Z)/14:1(11Z)/18:0/26:1(11Z))
2-MLCL(16:0/16:0/16:0/0:0) => CL(14:1(9Z)/14:1(11Z)/18:0/26:1(9Z))
2-MLCL(16:0/16:0/16:0/0:0) => CL(14:1(9Z)/14:1(11Z)/18:1(11Z)/20:0)
2-MLCL(16:0/16:0/16:0/0:0) => CL(14:1(9Z)/14:1(11Z)/18:1(11Z)/20:1(11Z))
2-MLCL(16:0/16:0/16:0/0:0) => CL(14:1(9Z)/14:1(11Z)/18:1(11Z)/20:1(13Z))
2-MLCL(16:0/16:0/16:0/0:0) => CL(14:1(9Z)/14:1(11Z)/18:1(11Z)/22:0)
2-MLCL(16:0/16:0/16:0/0:0) => CL(14:1(9Z)/14:1(11Z)/18:1(11Z)/22:1(11Z))
2-MLCL(16:0/16:0/16:0/0:0) => CL(14:1(9Z)/14:1(11Z)/18:1(11Z)/22:1(9Z))
2-MLCL(16:0/16:0/16:0/0:0) => CL(14:1(9Z)/14:1(11Z)/18:1(11Z)/24:0)
2-MLCL(16:0/16:0/16:0/0:0) => CL(14:1(9Z)/14:1(11Z)/18:1(11Z)/24:1(11Z))
2-MLCL(16:0/16:0/16:0/0:0) => CL(14:1(9Z)/14:1(11Z)/18:1(11Z)/24:1(9Z))
2-MLCL(16:0/16:0/16:0/0:0) => CL(14:1(9Z)/14:1(11Z)/18:1(11Z)/26:0)
2-MLCL(16:0/16:0/16:0/0:0) => CL(14:1(9Z)/14:1(11Z)/18:1(11Z)/26:1(11Z))
2-MLCL(16:0/16:0/16:0/0:0) => CL(14:1(9Z)/14:1(11Z)/18:1(11Z)/26:1(9Z))
2-MLCL(16:0/16:0/16:0/0:0) => CL(14:1(9Z)/14:1(11Z)/18:1(9Z)/20:0)
2-MLCL(16:0/16:0/16:0/0:0) => CL(14:1(9Z)/14:1(11Z)/18:1(9Z)/20:1(11Z))
2-MLCL(16:0/16:0/16:0/0:0) => CL(14:1(9Z)/14:1(11Z)/18:1(9Z)/20:1(13Z))
2-MLCL(16:0/16:0/16:0/0:0) => CL(14:1(9Z)/14:1(11Z)/18:1(9Z)/22:0)
2-MLCL(16:0/16:0/16:0/0:0) => CL(14:1(9Z)/14:1(11Z)/18:1(9Z)/22:1(11Z))
2-MLCL(16:0/16:0/16:0/0:0) => CL(14:1(9Z)/14:1(11Z)/18:1(9Z)/22:1(9Z))
2-MLCL(16:0/16:0/16:0/0:0) => CL(14:1(9Z)/14:1(11Z)/18:1(9Z)/24:0)
2-MLCL(16:0/16:0/16:0/0:0) => CL(14:1(9Z)/14:1(11Z)/18:1(9Z)/24:1(11Z))
2-MLCL(16:0/16:0/16:0/0:0) => CL(14:1(9Z)/14:1(11Z)/18:1(9Z)/24:1(9Z))
2-MLCL(16:0/16:0/16:0/0:0) => CL(14:1(9Z)/14:1(11Z)/18:1(9Z)/26:0)
2-MLCL(16:0/16:0/16:0/0:0) => CL(14:1(9Z)/14:1(11Z)/18:1(9Z)/26:1(11Z))
2-MLCL(16:0/16:0/16:0/0:0) => CL(14:1(9Z)/14:1(11Z)/18:1(9Z)/26:1(9Z))
2-MLCL(16:0/16:0/16:0/0:0) => CL(14:1(9Z)/14:1(11Z)/20:0/20:1(11Z))
2-MLCL(16:0/16:0/16:0/0:0) => CL(14:1(9Z)/14:1(11Z)/20:0/20:1(13Z))
2-MLCL(16:0/16:0/16:0/0:0) => CL(14:1(9Z)/14:1(11Z)/20:0/22:0)
2-MLCL(16:0/16:0/16:0/0:0) => CL(14:1(9Z)/14:1(11Z)/20:0/22:1(11Z))
2-MLCL(16:0/16:0/16:0/0:0) => CL(14:1(9Z)/14:1(11Z)/20:0/22:1(9Z))
2-MLCL(16:0/16:0/16:0/0:0) => CL(14:1(9Z)/14:1(11Z)/20:0/24:0)
2-MLCL(16:0/16:0/16:0/0:0) => CL(14:1(9Z)/14:1(11Z)/20:0/24:1(11Z))
2-MLCL(16:0/16:0/16:0/0:0) => CL(14:1(9Z)/14:1(11Z)/20:0/24:1(9Z))
2-MLCL(16:0/16:0/16:0/0:0) => CL(14:1(9Z)/14:1(11Z)/20:1(11Z)/22:0)
2-MLCL(16:0/16:0/16:0/0:0) => CL(14:1(9Z)/14:1(11Z)/20:1(11Z)/22:1(11Z))
2-MLCL(16:0/16:0/16:0/0:0) => CL(14:1(9Z)/14:1(11Z)/20:1(11Z)/22:1(9Z))
2-MLCL(16:0/16:0/16:0/0:0) => CL(14:1(9Z)/14:1(11Z)/20:1(11Z)/24:0)
2-MLCL(16:0/16:0/16:0/0:0) => CL(14:1(9Z)/14:1(11Z)/20:1(11Z)/24:1(11Z))
2-MLCL(16:0/16:0/16:0/0:0) => CL(14:1(9Z)/14:1(11Z)/20:1(11Z)/24:1(9Z))
2-MLCL(16:0/16:0/16:0/0:0) => CL(14:1(9Z)/14:1(11Z)/20:1(13Z)/22:0)
2-MLCL(16:0/16:0/16:0/0:0) => CL(14:1(9Z)/14:1(11Z)/20:1(13Z)/22:1(11Z))
2-MLCL(16:0/16:0/16:0/0:0) => CL(14:1(9Z)/14:1(11Z)/20:1(13Z)/22:1(9Z))
2-MLCL(16:0/16:0/16:0/0:0) => CL(14:1(9Z)/14:1(11Z)/20:1(13Z)/24:0)
2-MLCL(16:0/16:0/16:0/0:0) => CL(14:1(9Z)/14:1(11Z)/20:1(13Z)/24:1(11Z))
2-MLCL(16:0/16:0/16:0/0:0) => CL(14:1(9Z)/14:1(11Z)/20:1(13Z)/24:1(9Z))
2-MLCL(16:0/16:0/16:0/0:0) => CL(14:1(9Z)/14:1(11Z)/22:0/22:1(11Z))
2-MLCL(16:0/16:0/16:0/0:0) => CL(14:1(9Z)/14:1(11Z)/22:0/22:1(9Z))
2-MLCL(16:0/16:0/16:0/0:0) => CL(14:1(9Z)/14:1(9Z)/14:1(11Z)/18:0)
2-MLCL(16:0/16:0/16:0/0:0) => CL(14:1(9Z)/14:1(9Z)/14:1(11Z)/18:1(11Z))
2-MLCL(16:0/16:0/16:0/0:0) => CL(14:1(9Z)/14:1(9Z)/14:1(11Z)/18:1(9Z))
2-MLCL(16:0/16:0/16:0/0:0) => CL(14:1(9Z)/14:1(9Z)/14:1(11Z)/20:0)
2-MLCL(16:0/16:0/16:0/0:0) => CL(14:1(9Z)/14:1(9Z)/14:1(11Z)/20:1(11Z))
2-MLCL(16:0/16:0/16:0/0:0) => CL(14:1(9Z)/14:1(9Z)/14:1(11Z)/20:1(13Z))
2-MLCL(16:0/16:0/16:0/0:0) => CL(14:1(9Z)/14:1(9Z)/14:1(11Z)/22:0)
2-MLCL(16:0/16:0/16:0/0:0) => CL(14:1(9Z)/14:1(9Z)/14:1(11Z)/22:1(11Z))
2-MLCL(16:0/16:0/16:0/0:0) => CL(14:1(9Z)/14:1(9Z)/14:1(11Z)/22:1(9Z))
2-MLCL(16:0/16:0/16:0/0:0) => CL(14:1(9Z)/14:1(9Z)/14:1(11Z)/24:0)
2-MLCL(16:0/16:0/16:0/0:0) => CL(14:1(9Z)/14:1(9Z)/14:1(11Z)/24:1(11Z))
2-MLCL(16:0/16:0/16:0/0:0) => CL(14:1(9Z)/14:1(9Z)/14:1(11Z)/24:1(9Z))
2-MLCL(16:0/16:0/16:0/0:0) => CL(14:1(9Z)/14:1(9Z)/14:1(11Z)/26:0)
2-MLCL(16:0/16:0/16:0/0:0) => CL(14:1(9Z)/14:1(9Z)/14:1(11Z)/26:1(11Z))
2-MLCL(16:0/16:0/16:0/0:0) => CL(14:1(9Z)/14:1(9Z)/14:1(11Z)/26:1(9Z))
2-MLCL(16:0/16:0/16:0/0:0) => CL(14:1(9Z)/14:1(9Z)/14:1(11Z)/28:0)
2-MLCL(16:0/16:0/16:0/0:0) => CL(14:1(9Z)/14:1(9Z)/14:1(11Z)/28:1(11Z))
2-MLCL(16:0/16:0/16:0/0:0) => CL(14:1(9Z)/14:1(9Z)/14:1(11Z)/28:1(9Z))
2-MLCL(16:0/16:0/16:0/0:0) => CL(14:1(9Z)/14:1(9Z)/14:1(11Z)/30:0)
2-MLCL(14:1(9Z)/14:1(9Z)/18:0/0:0) => CL(14:1(9Z)/14:1(9Z)/14:1(9Z)/18:0)
2-MLCL(14:1(9Z)/14:1(9Z)/14:1(9Z)/0:0) => CL(14:1(9Z)/14:1(9Z)/14:1(9Z)/18:1(11Z))
2-MLCL(14:1(9Z)/14:1(9Z)/14:1(9Z)/0:0) => CL(14:1(9Z)/14:1(9Z)/14:1(9Z)/18:1(9Z))
2-MLCL(14:1(9Z)/14:1(9Z)/14:1(9Z)/0:0) => CL(14:1(9Z)/14:1(9Z)/14:1(9Z)/20:0)
2-MLCL(14:1(9Z)/14:1(9Z)/14:1(9Z)/0:0) => CL(14:1(9Z)/14:1(9Z)/14:1(9Z)/20:1(11Z))
2-MLCL(14:1(9Z)/14:1(9Z)/14:1(9Z)/0:0) => CL(14:1(9Z)/14:1(9Z)/14:1(9Z)/20:1(13Z))
2-MLCL(14:1(9Z)/14:1(9Z)/14:1(9Z)/0:0) => CL(14:1(9Z)/14:1(9Z)/14:1(9Z)/22:0)
2-MLCL(14:1(9Z)/14:1(9Z)/14:1(9Z)/0:0) => CL(14:1(9Z)/14:1(9Z)/14:1(9Z)/22:1(11Z))
2-MLCL(14:1(9Z)/14:1(9Z)/14:1(9Z)/0:0) => CL(14:1(9Z)/14:1(9Z)/14:1(9Z)/22:1(9Z))
2-MLCL(14:1(9Z)/14:1(9Z)/14:1(9Z)/0:0) => CL(14:1(9Z)/14:1(9Z)/14:1(9Z)/24:0)
2-MLCL(14:1(9Z)/14:1(9Z)/14:1(9Z)/0:0) => CL(14:1(9Z)/14:1(9Z)/14:1(9Z)/24:1(11Z))
2-MLCL(14:1(9Z)/14:1(9Z)/14:1(9Z)/0:0) => CL(14:1(9Z)/14:1(9Z)/14:1(9Z)/24:1(9Z))
2-MLCL(14:1(9Z)/14:1(9Z)/14:1(9Z)/0:0) => CL(14:1(9Z)/14:1(9Z)/14:1(9Z)/26:0)
2-MLCL(14:1(9Z)/14:1(9Z)/14:1(9Z)/0:0) => CL(14:1(9Z)/14:1(9Z)/14:1(9Z)/26:1(11Z))
2-MLCL(14:1(9Z)/14:1(9Z)/14:1(9Z)/0:0) => CL(14:1(9Z)/14:1(9Z)/14:1(9Z)/26:1(9Z))
2-MLCL(14:1(9Z)/14:1(9Z)/14:1(9Z)/0:0) => CL(14:1(9Z)/14:1(9Z)/14:1(9Z)/28:0)
2-MLCL(14:1(9Z)/14:1(9Z)/14:1(9Z)/0:0) => CL(14:1(9Z)/14:1(9Z)/14:1(9Z)/28:1(11Z))
2-MLCL(14:1(9Z)/14:1(9Z)/14:1(9Z)/0:0) => CL(14:1(9Z)/14:1(9Z)/14:1(9Z)/28:1(9Z))
2-MLCL(14:1(9Z)/14:1(9Z)/14:1(9Z)/0:0) => CL(14:1(9Z)/14:1(9Z)/14:1(9Z)/30:0)
2-MLCL(14:1(9Z)/14:1(9Z)/15:0/0:0) => CL(14:1(9Z)/14:1(9Z)/15:0/23:1(11Z))
2-MLCL(14:1(9Z)/14:1(9Z)/15:0/0:0) => CL(14:1(9Z)/14:1(9Z)/15:0/23:1(9Z))
2-MLCL(14:1(9Z)/14:1(9Z)/15:0/0:0) => CL(14:1(9Z)/14:1(9Z)/15:0/25:0)
2-MLCL(14:1(9Z)/14:1(9Z)/15:0/0:0) => CL(14:1(9Z)/14:1(9Z)/15:0/25:1(11Z))
2-MLCL(14:1(9Z)/14:1(9Z)/15:0/0:0) => CL(14:1(9Z)/14:1(9Z)/15:0/25:1(9Z))
2-MLCL(14:1(9Z)/14:1(9Z)/15:0/0:0) => CL(14:1(9Z)/14:1(9Z)/15:0/27:0)
2-MLCL(14:1(9Z)/14:1(9Z)/15:0/0:0) => CL(14:1(9Z)/14:1(9Z)/15:0/27:1(11Z))
2-MLCL(14:1(9Z)/14:1(9Z)/15:0/0:0) => CL(14:1(9Z)/14:1(9Z)/15:0/27:1(9Z))
2-MLCL(14:1(9Z)/14:1(9Z)/15:0/0:0) => CL(14:1(9Z)/14:1(9Z)/15:0/29:0)
2-MLCL(16:0/16:0/16:0/0:0) => CL(14:1(9Z)/14:1(9Z)/15:1(11Z)/23:1(11Z))
2-MLCL(16:0/16:0/16:0/0:0) => CL(14:1(9Z)/14:1(9Z)/15:1(11Z)/23:1(9Z))
2-MLCL(16:0/16:0/16:0/0:0) => CL(14:1(9Z)/14:1(9Z)/15:1(11Z)/25:0)
2-MLCL(16:0/16:0/16:0/0:0) => CL(14:1(9Z)/14:1(9Z)/15:1(11Z)/25:1(11Z))
2-MLCL(16:0/16:0/16:0/0:0) => CL(14:1(9Z)/14:1(9Z)/15:1(11Z)/25:1(9Z))
2-MLCL(16:0/16:0/16:0/0:0) => CL(14:1(9Z)/14:1(9Z)/15:1(11Z)/27:0)
2-MLCL(16:0/16:0/16:0/0:0) => CL(14:1(9Z)/14:1(9Z)/15:1(11Z)/27:1(11Z))
2-MLCL(16:0/16:0/16:0/0:0) => CL(14:1(9Z)/14:1(9Z)/15:1(11Z)/27:1(9Z))
2-MLCL(16:0/16:0/16:0/0:0) => CL(14:1(9Z)/14:1(9Z)/15:1(11Z)/29:0)
2-MLCL(16:0/16:0/16:0/0:0) => CL(14:1(9Z)/14:1(9Z)/15:1(9Z)/23:1(11Z))
2-MLCL(16:0/16:0/16:0/0:0) => CL(14:1(9Z)/14:1(9Z)/15:1(9Z)/23:1(9Z))
2-MLCL(16:0/16:0/16:0/0:0) => CL(14:1(9Z)/14:1(9Z)/15:1(9Z)/25:0)
2-MLCL(16:0/16:0/16:0/0:0) => CL(14:1(9Z)/14:1(9Z)/15:1(9Z)/25:1(11Z))
2-MLCL(16:0/16:0/16:0/0:0) => CL(14:1(9Z)/14:1(9Z)/15:1(9Z)/25:1(9Z))
2-MLCL(16:0/16:0/16:0/0:0) => CL(14:1(9Z)/14:1(9Z)/15:1(9Z)/27:0)
2-MLCL(16:0/16:0/16:0/0:0) => CL(14:1(9Z)/14:1(9Z)/15:1(9Z)/27:1(11Z))
2-MLCL(16:0/16:0/16:0/0:0) => CL(14:1(9Z)/14:1(9Z)/15:1(9Z)/27:1(9Z))
2-MLCL(16:0/16:0/16:0/0:0) => CL(14:1(9Z)/14:1(9Z)/15:1(9Z)/29:0)
2-MLCL(14:1(9Z)/14:1(9Z)/16:0/0:0) => CL(14:1(9Z)/14:1(9Z)/16:0/16:1(11Z))
2-MLCL(14:1(9Z)/16:0/16:1(9Z)/0:0) => CL(14:1(9Z)/14:1(9Z)/16:0/16:1(9Z))
2-MLCL(14:1(9Z)/14:1(9Z)/16:0/0:0) => CL(14:1(9Z)/14:1(9Z)/16:0/18:0)
2-MLCL(14:1(9Z)/14:1(9Z)/16:0/0:0) => CL(14:1(9Z)/14:1(9Z)/16:0/18:1(11Z))
2-MLCL(14:1(9Z)/14:1(9Z)/16:0/0:0) => CL(14:1(9Z)/14:1(9Z)/16:0/18:1(9Z))
2-MLCL(14:1(9Z)/14:1(9Z)/16:0/0:0) => CL(14:1(9Z)/14:1(9Z)/16:0/20:0)
2-MLCL(14:1(9Z)/14:1(9Z)/16:0/0:0) => CL(14:1(9Z)/14:1(9Z)/16:0/20:1(11Z))
2-MLCL(14:1(9Z)/14:1(9Z)/16:0/0:0) => CL(14:1(9Z)/14:1(9Z)/16:0/20:1(13Z))
2-MLCL(14:1(9Z)/14:1(9Z)/16:0/0:0) => CL(14:1(9Z)/14:1(9Z)/16:0/22:0)
2-MLCL(14:1(9Z)/14:1(9Z)/16:0/0:0) => CL(14:1(9Z)/14:1(9Z)/16:0/22:1(11Z))
2-MLCL(14:1(9Z)/14:1(9Z)/16:0/0:0) => CL(14:1(9Z)/14:1(9Z)/16:0/22:1(9Z))
2-MLCL(14:1(9Z)/14:1(9Z)/16:0/0:0) => CL(14:1(9Z)/14:1(9Z)/16:0/24:0)
2-MLCL(14:1(9Z)/14:1(9Z)/16:0/0:0) => CL(14:1(9Z)/14:1(9Z)/16:0/24:1(11Z))
2-MLCL(14:1(9Z)/14:1(9Z)/16:0/0:0) => CL(14:1(9Z)/14:1(9Z)/16:0/24:1(9Z))
2-MLCL(14:1(9Z)/14:1(9Z)/16:0/0:0) => CL(14:1(9Z)/14:1(9Z)/16:0/26:0)
2-MLCL(14:1(9Z)/14:1(9Z)/16:0/0:0) => CL(14:1(9Z)/14:1(9Z)/16:0/26:1(11Z))
2-MLCL(14:1(9Z)/14:1(9Z)/16:0/0:0) => CL(14:1(9Z)/14:1(9Z)/16:0/26:1(9Z))
2-MLCL(14:1(9Z)/14:1(9Z)/16:0/0:0) => CL(14:1(9Z)/14:1(9Z)/16:0/28:0)
2-MLCL(14:1(9Z)/14:1(9Z)/16:0/0:0) => CL(14:1(9Z)/14:1(9Z)/16:0/28:1(11Z))
2-MLCL(14:1(9Z)/14:1(9Z)/16:0/0:0) => CL(14:1(9Z)/14:1(9Z)/16:0/28:1(9Z))
2-MLCL(16:0/16:0/16:0/0:0) => CL(14:1(9Z)/14:1(9Z)/16:1(11Z)/18:0)
2-MLCL(16:0/16:0/16:0/0:0) => CL(14:1(9Z)/14:1(9Z)/16:1(11Z)/18:1(11Z))
2-MLCL(16:0/16:0/16:0/0:0) => CL(14:1(9Z)/14:1(9Z)/16:1(11Z)/18:1(9Z))
2-MLCL(16:0/16:0/16:0/0:0) => CL(14:1(9Z)/14:1(9Z)/16:1(11Z)/20:0)
2-MLCL(16:0/16:0/16:0/0:0) => CL(14:1(9Z)/14:1(9Z)/16:1(11Z)/20:1(11Z))
2-MLCL(16:0/16:0/16:0/0:0) => CL(14:1(9Z)/14:1(9Z)/16:1(11Z)/20:1(13Z))
2-MLCL(16:0/16:0/16:0/0:0) => CL(14:1(9Z)/14:1(9Z)/16:1(11Z)/22:0)
2-MLCL(16:0/16:0/16:0/0:0) => CL(14:1(9Z)/14:1(9Z)/16:1(11Z)/22:1(11Z))
2-MLCL(16:0/16:0/16:0/0:0) => CL(14:1(9Z)/14:1(9Z)/16:1(11Z)/22:1(9Z))
2-MLCL(16:0/16:0/16:0/0:0) => CL(14:1(9Z)/14:1(9Z)/16:1(11Z)/24:0)
2-MLCL(16:0/16:0/16:0/0:0) => CL(14:1(9Z)/14:1(9Z)/16:1(11Z)/24:1(11Z))
2-MLCL(16:0/16:0/16:0/0:0) => CL(14:1(9Z)/14:1(9Z)/16:1(11Z)/24:1(9Z))
2-MLCL(16:0/16:0/16:0/0:0) => CL(14:1(9Z)/14:1(9Z)/16:1(11Z)/26:0)
2-MLCL(16:0/16:0/16:0/0:0) => CL(14:1(9Z)/14:1(9Z)/16:1(11Z)/26:1(11Z))
2-MLCL(16:0/16:0/16:0/0:0) => CL(14:1(9Z)/14:1(9Z)/16:1(11Z)/26:1(9Z))
2-MLCL(16:0/16:0/16:0/0:0) => CL(14:1(9Z)/14:1(9Z)/16:1(11Z)/28:0)
2-MLCL(16:0/16:0/16:0/0:0) => CL(14:1(9Z)/14:1(9Z)/16:1(11Z)/28:1(11Z))
2-MLCL(16:0/16:0/16:0/0:0) => CL(14:1(9Z)/14:1(9Z)/16:1(11Z)/28:1(9Z))
2-MLCL(16:0/16:0/16:0/0:0) => CL(14:1(9Z)/14:1(9Z)/16:1(9Z)/18:0)
2-MLCL(16:0/16:0/16:0/0:0) => CL(14:1(9Z)/14:1(9Z)/16:1(9Z)/18:1(11Z))
2-MLCL(16:0/16:0/16:0/0:0) => CL(14:1(9Z)/14:1(9Z)/16:1(9Z)/18:1(9Z))
2-MLCL(16:0/16:0/16:0/0:0) => CL(14:1(9Z)/14:1(9Z)/16:1(9Z)/20:0)
2-MLCL(16:0/16:0/16:0/0:0) => CL(14:1(9Z)/14:1(9Z)/16:1(9Z)/20:1(11Z))
2-MLCL(16:0/16:0/16:0/0:0) => CL(14:1(9Z)/14:1(9Z)/16:1(9Z)/20:1(13Z))
2-MLCL(16:0/16:0/16:0/0:0) => CL(14:1(9Z)/14:1(9Z)/16:1(9Z)/22:0)
2-MLCL(16:0/16:0/16:0/0:0) => CL(14:1(9Z)/14:1(9Z)/16:1(9Z)/22:1(11Z))
2-MLCL(16:0/16:0/16:0/0:0) => CL(14:1(9Z)/14:1(9Z)/16:1(9Z)/22:1(9Z))
2-MLCL(16:0/16:0/16:0/0:0) => CL(14:1(9Z)/14:1(9Z)/16:1(9Z)/24:0)
2-MLCL(16:0/16:0/16:0/0:0) => CL(14:1(9Z)/14:1(9Z)/16:1(9Z)/24:1(11Z))
2-MLCL(16:0/16:0/16:0/0:0) => CL(14:1(9Z)/14:1(9Z)/16:1(9Z)/24:1(9Z))
2-MLCL(16:0/16:0/16:0/0:0) => CL(14:1(9Z)/14:1(9Z)/16:1(9Z)/26:0)
2-MLCL(16:0/16:0/16:0/0:0) => CL(14:1(9Z)/14:1(9Z)/16:1(9Z)/26:1(11Z))
2-MLCL(16:0/16:0/16:0/0:0) => CL(14:1(9Z)/14:1(9Z)/16:1(9Z)/26:1(9Z))
2-MLCL(16:0/16:0/16:0/0:0) => CL(14:1(9Z)/14:1(9Z)/16:1(9Z)/28:0)
2-MLCL(16:0/16:0/16:0/0:0) => CL(14:1(9Z)/14:1(9Z)/16:1(9Z)/28:1(11Z))
2-MLCL(16:0/16:0/16:0/0:0) => CL(14:1(9Z)/14:1(9Z)/16:1(9Z)/28:1(9Z))
2-MLCL(14:1(9Z)/14:1(9Z)/18:0/0:0) => CL(14:1(9Z)/14:1(9Z)/18:0/18:1(11Z))
2-MLCL(14:1(9Z)/14:1(9Z)/18:0/0:0) => CL(14:1(9Z)/14:1(9Z)/18:0/18:1(9Z))
2-MLCL(14:1(9Z)/14:1(9Z)/18:0/0:0) => CL(14:1(9Z)/14:1(9Z)/18:0/20:0)
2-MLCL(14:1(9Z)/14:1(9Z)/18:0/0:0) => CL(14:1(9Z)/14:1(9Z)/18:0/20:1(11Z))
2-MLCL(14:1(9Z)/14:1(9Z)/18:0/0:0) => CL(14:1(9Z)/14:1(9Z)/18:0/20:1(13Z))
2-MLCL(14:1(9Z)/14:1(9Z)/18:0/0:0) => CL(14:1(9Z)/14:1(9Z)/18:0/22:0)
2-MLCL(14:1(9Z)/14:1(9Z)/18:0/0:0) => CL(14:1(9Z)/14:1(9Z)/18:0/22:1(11Z))
2-MLCL(14:1(9Z)/14:1(9Z)/18:0/0:0) => CL(14:1(9Z)/14:1(9Z)/18:0/22:1(9Z))
2-MLCL(14:1(9Z)/14:1(9Z)/18:0/0:0) => CL(14:1(9Z)/14:1(9Z)/18:0/24:0)
2-MLCL(14:1(9Z)/14:1(9Z)/18:0/0:0) => CL(14:1(9Z)/14:1(9Z)/18:0/24:1(11Z))
2-MLCL(14:1(9Z)/14:1(9Z)/18:0/0:0) => CL(14:1(9Z)/14:1(9Z)/18:0/24:1(9Z))
2-MLCL(14:1(9Z)/14:1(9Z)/18:0/0:0) => CL(14:1(9Z)/14:1(9Z)/18:0/26:0)
2-MLCL(14:1(9Z)/14:1(9Z)/18:0/0:0) => CL(14:1(9Z)/14:1(9Z)/18:0/26:1(11Z))
2-MLCL(14:1(9Z)/14:1(9Z)/18:0/0:0) => CL(14:1(9Z)/14:1(9Z)/18:0/26:1(9Z))
2-MLCL(16:0/16:0/16:0/0:0) => CL(14:1(9Z)/14:1(9Z)/18:1(11Z)/20:0)
2-MLCL(16:0/16:0/16:0/0:0) => CL(14:1(9Z)/14:1(9Z)/18:1(11Z)/20:1(11Z))
2-MLCL(16:0/16:0/16:0/0:0) => CL(14:1(9Z)/14:1(9Z)/18:1(11Z)/20:1(13Z))
2-MLCL(16:0/16:0/16:0/0:0) => CL(14:1(9Z)/14:1(9Z)/18:1(11Z)/22:0)
2-MLCL(16:0/16:0/16:0/0:0) => CL(14:1(9Z)/14:1(9Z)/18:1(11Z)/22:1(11Z))
2-MLCL(16:0/16:0/16:0/0:0) => CL(14:1(9Z)/14:1(9Z)/18:1(11Z)/22:1(9Z))
2-MLCL(16:0/16:0/16:0/0:0) => CL(14:1(9Z)/14:1(9Z)/18:1(11Z)/24:0)
2-MLCL(16:0/16:0/16:0/0:0) => CL(14:1(9Z)/14:1(9Z)/18:1(11Z)/24:1(11Z))
2-MLCL(16:0/16:0/16:0/0:0) => CL(14:1(9Z)/14:1(9Z)/18:1(11Z)/24:1(9Z))
2-MLCL(16:0/16:0/16:0/0:0) => CL(14:1(9Z)/14:1(9Z)/18:1(11Z)/26:0)
2-MLCL(16:0/16:0/16:0/0:0) => CL(14:1(9Z)/14:1(9Z)/18:1(11Z)/26:1(11Z))
2-MLCL(16:0/16:0/16:0/0:0) => CL(14:1(9Z)/14:1(9Z)/18:1(11Z)/26:1(9Z))
2-MLCL(16:0/16:0/16:0/0:0) => CL(14:1(9Z)/14:1(9Z)/18:1(9Z)/20:0)
2-MLCL(16:0/16:0/16:0/0:0) => CL(14:1(9Z)/14:1(9Z)/18:1(9Z)/20:1(11Z))
2-MLCL(16:0/16:0/16:0/0:0) => CL(14:1(9Z)/14:1(9Z)/18:1(9Z)/20:1(13Z))
2-MLCL(16:0/16:0/16:0/0:0) => CL(14:1(9Z)/14:1(9Z)/18:1(9Z)/22:0)
2-MLCL(16:0/16:0/16:0/0:0) => CL(14:1(9Z)/14:1(9Z)/18:1(9Z)/22:1(11Z))
2-MLCL(16:0/16:0/16:0/0:0) => CL(14:1(9Z)/14:1(9Z)/18:1(9Z)/22:1(9Z))
2-MLCL(16:0/16:0/16:0/0:0) => CL(14:1(9Z)/14:1(9Z)/18:1(9Z)/24:0)
2-MLCL(16:0/16:0/16:0/0:0) => CL(14:1(9Z)/14:1(9Z)/18:1(9Z)/24:1(11Z))
2-MLCL(16:0/16:0/16:0/0:0) => CL(14:1(9Z)/14:1(9Z)/18:1(9Z)/24:1(9Z))
2-MLCL(16:0/16:0/16:0/0:0) => CL(14:1(9Z)/14:1(9Z)/18:1(9Z)/26:0)
2-MLCL(16:0/16:0/16:0/0:0) => CL(14:1(9Z)/14:1(9Z)/18:1(9Z)/26:1(11Z))
2-MLCL(16:0/16:0/16:0/0:0) => CL(14:1(9Z)/14:1(9Z)/18:1(9Z)/26:1(9Z))
2-MLCL(16:0/16:0/16:0/0:0) => CL(14:1(9Z)/14:1(9Z)/20:0/20:1(11Z))
2-MLCL(16:0/16:0/16:0/0:0) => CL(14:1(9Z)/14:1(9Z)/20:0/20:1(13Z))
2-MLCL(16:0/16:0/16:0/0:0) => CL(14:1(9Z)/14:1(9Z)/20:0/22:0)
2-MLCL(16:0/16:0/16:0/0:0) => CL(14:1(9Z)/14:1(9Z)/20:0/22:1(11Z))
2-MLCL(16:0/16:0/16:0/0:0) => CL(14:1(9Z)/14:1(9Z)/20:0/22:1(9Z))
2-MLCL(16:0/16:0/16:0/0:0) => CL(14:1(9Z)/14:1(9Z)/20:0/24:0)
2-MLCL(16:0/16:0/16:0/0:0) => CL(14:1(9Z)/14:1(9Z)/20:0/24:1(11Z))
2-MLCL(16:0/16:0/16:0/0:0) => CL(14:1(9Z)/14:1(9Z)/20:0/24:1(9Z))
2-MLCL(16:0/16:0/16:0/0:0) => CL(14:1(9Z)/14:1(9Z)/20:1(11Z)/22:0)
2-MLCL(16:0/16:0/16:0/0:0) => CL(14:1(9Z)/14:1(9Z)/20:1(11Z)/22:1(11Z))
2-MLCL(16:0/16:0/16:0/0:0) => CL(14:1(9Z)/14:1(9Z)/20:1(11Z)/22:1(9Z))
2-MLCL(16:0/16:0/16:0/0:0) => CL(14:1(9Z)/14:1(9Z)/20:1(11Z)/24:0)
2-MLCL(16:0/16:0/16:0/0:0) => CL(14:1(9Z)/14:1(9Z)/20:1(11Z)/24:1(11Z))
2-MLCL(16:0/16:0/16:0/0:0) => CL(14:1(9Z)/14:1(9Z)/20:1(11Z)/24:1(9Z))
2-MLCL(16:0/16:0/16:0/0:0) => CL(14:1(9Z)/14:1(9Z)/20:1(13Z)/22:0)
2-MLCL(16:0/16:0/16:0/0:0) => CL(14:1(9Z)/14:1(9Z)/20:1(13Z)/22:1(11Z))
2-MLCL(16:0/16:0/16:0/0:0) => CL(14:1(9Z)/14:1(9Z)/20:1(13Z)/22:1(9Z))
2-MLCL(16:0/16:0/16:0/0:0) => CL(14:1(9Z)/14:1(9Z)/20:1(13Z)/24:0)
2-MLCL(16:0/16:0/16:0/0:0) => CL(14:1(9Z)/14:1(9Z)/20:1(13Z)/24:1(11Z))
2-MLCL(16:0/16:0/16:0/0:0) => CL(14:1(9Z)/14:1(9Z)/20:1(13Z)/24:1(9Z))
2-MLCL(16:0/16:0/16:0/0:0) => CL(14:1(9Z)/14:1(9Z)/22:0/22:1(11Z))
2-MLCL(16:0/16:0/16:0/0:0) => CL(14:1(9Z)/14:1(9Z)/22:0/22:1(9Z))
2-MLCL(15:0/15:0/16:0/0:0) => CL(14:1(9Z)/15:0/15:0/16:0)
2-MLCL(14:1(9Z)/15:0/15:0/0:0) => CL(14:1(9Z)/15:0/15:0/16:1(11Z))
2-MLCL(15:0/15:0/16:1(9Z)/0:0) => CL(14:1(9Z)/15:0/15:0/16:1(9Z))
2-MLCL(15:0/15:0/18:0/0:0) => CL(14:1(9Z)/15:0/15:0/18:0)
2-MLCL(14:1(9Z)/15:0/15:0/0:0) => CL(14:1(9Z)/15:0/15:0/18:1(11Z))
2-MLCL(14:1(9Z)/15:0/15:0/0:0) => CL(14:1(9Z)/15:0/15:0/18:1(9Z))
2-MLCL(15:0/15:0/20:0/0:0) => CL(14:1(9Z)/15:0/15:0/20:0)
2-MLCL(14:1(9Z)/15:0/15:0/0:0) => CL(14:1(9Z)/15:0/15:0/20:1(11Z))
2-MLCL(14:1(9Z)/15:0/15:0/0:0) => CL(14:1(9Z)/15:0/15:0/20:1(13Z))
2-MLCL(15:0/15:0/22:0/0:0) => CL(14:1(9Z)/15:0/15:0/22:0)
2-MLCL(14:1(9Z)/15:0/15:0/0:0) => CL(14:1(9Z)/15:0/15:0/22:1(11Z))
2-MLCL(14:1(9Z)/15:0/15:0/0:0) => CL(14:1(9Z)/15:0/15:0/22:1(9Z))
2-MLCL(15:0/15:0/24:0/0:0) => CL(14:1(9Z)/15:0/15:0/24:0)
2-MLCL(14:1(9Z)/15:0/15:0/0:0) => CL(14:1(9Z)/15:0/15:0/24:1(11Z))
2-MLCL(14:1(9Z)/15:0/15:0/0:0) => CL(14:1(9Z)/15:0/15:0/24:1(9Z))
2-MLCL(15:0/15:0/26:0/0:0) => CL(14:1(9Z)/15:0/15:0/26:0)
2-MLCL(14:1(9Z)/15:0/15:0/0:0) => CL(14:1(9Z)/15:0/15:0/26:1(11Z))
2-MLCL(14:1(9Z)/15:0/15:0/0:0) => CL(14:1(9Z)/15:0/15:0/26:1(9Z))
2-MLCL(14:1(9Z)/15:0/15:0/0:0) => CL(14:1(9Z)/15:0/15:0/28:0)
2-MLCL(14:1(9Z)/15:0/15:0/0:0) => CL(14:1(9Z)/15:0/15:0/28:1(11Z))
2-MLCL(14:1(9Z)/15:0/15:0/0:0) => CL(14:1(9Z)/15:0/15:0/28:1(9Z))
2-MLCL(16:0/16:0/16:0/0:0) => CL(14:1(9Z)/15:0/15:1(11Z)/16:0)
2-MLCL(16:0/16:0/16:0/0:0) => CL(14:1(9Z)/15:0/15:1(11Z)/16:1(11Z))
2-MLCL(16:0/16:0/16:0/0:0) => CL(14:1(9Z)/15:0/15:1(11Z)/16:1(9Z))
2-MLCL(16:0/16:0/16:0/0:0) => CL(14:1(9Z)/15:0/15:1(11Z)/18:0)
2-MLCL(16:0/16:0/16:0/0:0) => CL(14:1(9Z)/15:0/15:1(11Z)/18:1(11Z))
2-MLCL(16:0/16:0/16:0/0:0) => CL(14:1(9Z)/15:0/15:1(11Z)/18:1(9Z))
2-MLCL(16:0/16:0/16:0/0:0) => CL(14:1(9Z)/15:0/15:1(11Z)/20:0)
2-MLCL(16:0/16:0/16:0/0:0) => CL(14:1(9Z)/15:0/15:1(11Z)/20:1(11Z))
2-MLCL(16:0/16:0/16:0/0:0) => CL(14:1(9Z)/15:0/15:1(11Z)/20:1(13Z))
2-MLCL(16:0/16:0/16:0/0:0) => CL(14:1(9Z)/15:0/15:1(11Z)/22:0)
2-MLCL(16:0/16:0/16:0/0:0) => CL(14:1(9Z)/15:0/15:1(11Z)/22:1(11Z))
2-MLCL(16:0/16:0/16:0/0:0) => CL(14:1(9Z)/15:0/15:1(11Z)/22:1(9Z))
2-MLCL(16:0/16:0/16:0/0:0) => CL(14:1(9Z)/15:0/15:1(11Z)/24:0)
2-MLCL(16:0/16:0/16:0/0:0) => CL(14:1(9Z)/15:0/15:1(11Z)/24:1(11Z))
2-MLCL(16:0/16:0/16:0/0:0) => CL(14:1(9Z)/15:0/15:1(11Z)/24:1(9Z))
2-MLCL(16:0/16:0/16:0/0:0) => CL(14:1(9Z)/15:0/15:1(11Z)/26:0)
2-MLCL(16:0/16:0/16:0/0:0) => CL(14:1(9Z)/15:0/15:1(11Z)/26:1(11Z))
2-MLCL(16:0/16:0/16:0/0:0) => CL(14:1(9Z)/15:0/15:1(11Z)/26:1(9Z))
2-MLCL(16:0/16:0/16:0/0:0) => CL(14:1(9Z)/15:0/15:1(11Z)/28:0)